Pathway: protein lipoylation via endogenous pathway
Organism: Halobacterium salinarum (strain ATCC 700922 / JCM 11081 / NRC-1) (Halobacterium halobium)

Class: Protein modification

Sub-pathway: protein N(6)-(lipoyl)lysine from octanoyl-[acyl-carrier-protein]
Step 2 of 2: Lipoyl synthase, gene lipA (VNG_2216G), UniProt Q9HN78, EC 2.8.1.8
  [[Fe-S] cluster scaffold protein carrying a second [4Fe-4S](2+) cluster] + N(6)-octanoyl-L-lysyl-[protein] + 2 oxidized [2Fe-2S]-[ferredoxin] + 2 S-adenosyl-L-methionine + 4 H(+) = [[Fe-S] cluster scaffold protein] + N(6)-[(R)-dihydrolipoyl]-L-lysyl-[protein] + 4 Fe(3+) + 2 hydrogen sulfide + 2 5'-deoxyadenosine + 2 L-methionine + 2 reduced [2Fe-2S]-[ferredoxin] [RHEA:16585]
  Cofactors: [4Fe-4S] cluster
  Location: Cytoplasm
  Function: Catalyzes the radical-mediated insertion of two sulfur atoms into the C-6 and C-8 positions of the octanoyl moiety bound to the lipoyl domains of lipoate-dependent enzymes, thereby converting the octanoylated domains into lipoylated derivatives.
  Evidence for the pathway: by sequence model
